A KEGG ortholog group

This ortholog is uncharacterized protein.
KEGG ortholog K09766
